7 reactions in ModelSEED biochemistry, ordered through shared intermediates.

1. 2 Pyruvate + H+ => CO2 + (S)-2-Acetolactate
  pyruvate:pyruvate acetaldehydetransferase (decarboxylating), rxn15021; EC 2.2.1.6, 4.1.3.18
2. NADP + (R)-2,3-Dihydroxy-3-methylbutanoate <=> NADPH + H+ + (S)-2-Acetolactate
  (R)-2,3-Dihydroxy-3-methylbutanoate:NADP+ oxidoreductase (isomerizing), rxn15466; EC 1.1.1.86; dG'0 6.4 +/- 0.3 kcal/mol (eQuilibrator)
3. NADP + DIOH-ISOVALERATE <=> NADPH + H+ + (S)-2-Acetolactate
  acetohydroxy acid reductoisomerase, rxn19027; EC 1.1.1.86; dG'0 6.4 +/- 0.3 kcal/mol (eQuilibrator)
4. (R)-2,3-Dihydroxy-3-methylbutanoate => H2O + 3-Methyl-2-oxobutanoate
  (R)-2,3-Dihydroxy-3-methylbutanoate hydro-lyase, rxn15467; EC 4.2.1.9; dG'0 -6.8 +/- 0.4 kcal/mol (eQuilibrator)
5. H+ + 3-Methyl-2-oxobutanoate => CO2 + isobutanal
  RXN-7643.c, rxn24344; EC 4.1.1.1, 4.1.1.72; dG'0 -4.1 +/- 1.0 kcal/mol (Group contribution)
6. NAD + Isobutyl alcohol <=> NADH + H+ + isobutanal
  RXN-7657.c, rxn24352; EC 1.1.1.1; dG'0 6.9 +/- 0.3 kcal/mol (eQuilibrator)
7. DIOH-ISOVALERATE => H2O + 3-Methyl-2-oxobutanoate
  alpha,beta-dihydroxyisovalerate dehydratase, rxn19544; EC 4.2.1.9; dG'0 -6.8 +/- 0.4 kcal/mol (eQuilibrator)

These steps belong to the MetaCyc pathway pyruvate fermentation to isobutanol (engineered).
Classes: Fermentation of Pyruvate; Fermentation to Alcohols; ; Generation of Precursor Metabolite and Energy